Curated chemical-gene interactions, Comparative Toxicogenomics Database
Organism: Homo sapiens

The compound results in decreased activity of protein:
- MAOA, MAOB (PMID 33913699)

Compound: Linezolid (MeSH D000069349)
